Reaction: 1-octadec-9-enoyl-sn-glycerol 3-phosphate (MNXM145555) + Triacylglycerol (18:1(9Z)/18:1(9Z)/18:1(9Z)) (MNXM145932) = 1,2-Diacyl-sn-glycerol (1,2-di-(9Z)-octadecenoyl, 18:1(9Z)/18:1(9Z)) (MNXM145565) + 1,2-di-(9Z)-octadecenoyl-sn-glycerol 3-phosphate (MNXM145676)
Not balanced or not checked.

The same reaction in each source database:
- BiGG: 1-octadec-9-enoyl-sn-glycerol 3-phosphate + Triacylglycerol (18:1(9Z)/18:1(9Z)/18:1(9Z)) = 1,2-Diacyl-sn-glycerol (1,2-di-(9Z)-octadecenoyl, 18:1(9Z)/18:1(9Z)) + 1,2-di-(9Z)-octadecenoyl-sn-glycerol 3-phosphate
- ModelSEED: 1,2-Diacyl-sn-glycerol (1,2-di-(9Z)-octadecenoyl, 18:1(9Z)/18:1(9Z)) + 1,2-di-(9Z)-octadecenoyl-sn-glycerol 3-phosphate = 1-octadec-9-enoyl-sn-glycerol 3-phosphate + Triacylglycerol (18:1(9Z)/18:1(9Z)/18:1(9Z))

Names: Phospholipid: diacylglycerol acyltransferase (18:1(9Z)); phospholipid: diacylglycerol acyltransferase (18:1(9Z)); R_PLDAGAT1819Z1819Z1819Z4

Source identifiers: BiGG PLDAGAT1819Z1819Z1819Z4, ModelSEED rxn35083
MetaNetX MNXR102963
